Organism: Pseudomonas aeruginosa PAO1
Location: Cytoplasmic
General function: chromosome separation

Gene Ontology
Process: chromosome separation

Protein: hypothetical protein (PA3197)